# gpaB

Organism: Dictyostelium discoideum
Source: Gene Ontology annotations (dictyBase)

Targets (2):
- gflB (Q54L90), RasGEF domain-containing protein: target of guanyl-nucleotide exchange factor adaptor activity, direct assay, PMID 27237792
- rapA (P18613), Ras GTPase: target of GTPase regulator activity, direct assay, during or as part of post-translational protein targeting to membrane, translocation, PMID 21103944

Regulator gene: DDB_G0276267, G-protein subunit alpha 2
